Virtual chondrocyte - GRN layer (SBML model, repository cristian11fg/cellcollective-boolean-reduction) (part 2 of 2)

Comprehensive intracellular regulatory network of articular chondrocyte in health and osteoarthritis. The focus is on articular cartilage and osteoarthritis: growth plate network was used as a starting point and was extended to articular cartilage chondrocyte. The full regulatory network is composed of 2 subnetworks: (1) the protein signalling pathways (from growth factors to the transcription factors) and (2) the gene regulatory network (transcription factors regulating the gene that code for the upstream proteins). This version corresponds to the part (2) gene regulatory network.

- FGF: symbol S_42; initial 0; levels 0-1. FGF2 was identified as a degenerative mediator (promote catabolism) in Osteoarthritis, although its exact role is controversial PMID021996043 PMID021835001 Fribroblast Growth factor ligands e.g. fgf18 (shown to bind fgfr3 and promote chondrogenisis). MGI:1277980 , NCBI gene:14172 FGFs 2, 9 and in particular FGF18 together with the receptors FGFR1 and 3 are implicated in growth plate development. PMID026220993 PMID015863035 PMID025772309 PMID017169623 PMID027052727 Via receptor activation, FGF ligands signal through various transduction pathways such as Ras/Raf/MEK/MAPK, PI3k/Akt, STAT1, PMID02
- Gli2: symbol S_43; initial 0; levels 0-1. Glioma-associated oncogene family members (Gli1/2/3) act as a transcription factor downtream of hedgehog signalling in skeletal cells PMID026023726 PMID016571352 MGI:95728 , NCBI gene:14633
- FRZB: symbol S_44; initial 0; levels 0-1. Frizzled-related protein (Frzb) or secreted frizzled-related protein 3 (sFRP3) : MGI:892032, NCBI gene: 20378 Frzb mRNA level negatively correlates with osteoarthritis and is regulated by osteoarthritis-associated factors. Frzb is a natural brake on hypertrophic differentiation in articular cartilage PMID024286177 PMID018050203 Verapamil (overexpressing sFRP3) protects against cartilage degradation in osteoarthritis by inhibiting Wnt/β-catenin signaling PMID024658359 FrzB may have a protective role against cartilage degradation and MMP induction in mouse chondrocytes by attenuating deleterious
- PTHrP: symbol S_45; initial 0; levels 0-1. Pthlh, parathyroid hormone-like peptide, MGI:97800, NCBI gene:19227 Pathway Summary: PTHrP is a secreted factor that signals through PPR to activate PKA, Ca2+ transients and PKC pathways. Activation of the PTH/PTHrP receptor leads to activation of multiple G proteins. The activation of Gs leads to subsequent activation of adenylate cyclase and generation of cyclic AMP (cAMP). cAMP will then activate PKA, which will in turn phosphorylate Sox9, greatly increasing its activity. PMID010805756 PMID01658941 PMID016831900 PTHrP/PThrP receptor signalling breaks down hypertophy in chondrocytes and are
- PP2A: symbol S_46; initial 0; levels 0-1. It is involved in the regulation of several important regulators of chondrocyte maturation (HDAC4, AKT, ERK1/2, etc..) and also involved in the formation of the destruction complex within the Wnt/beta-catenin pathway PMID022971952 PMID023169527 Direct messenger of PKA downstream of the PTHrP growth factor. It is a negative regulator of ERK and AKT PMID025715393 Protein phosphatase 2 (formerly 2A) (Ppp2ca) MGI:1321159, NCBI gene: 19052
- Infl. cytokines: symbol S_47; initial 0; levels 0-1. Pro-inflammatory cytokines such as interleukin-1β (IL-1B) or TNF-α (TNF-alpha) Several pro-inflammatory cytokines can be senses by chondrocytes and activate downstream pathways, this node represent typical cytokines such as IL-1 aof TNF-alpha with generic pro-inflammatory pathways without making distinctions for the subtility of each kind of pro-inflammatory cytokines PMID017640966 PMID020086235 PMID021788902 Even though osteoarthrtis is not a typical inflammatory disease (low synovitis grade), several pro-inflammatory pathways are overactivated in that disease and play an important role carti
- p38: symbol S_48; initial 0; levels 0-1. p28 or mitogen-activated protein kinase 14 (Mapk14) MGI:1346865, NCBI gene: 26416 p38 are mammalian MAPKs activated by the upstream kinases MKK3 and MKK6. p38 phosphorylation is increased during chondrogenisis and inhibition of p38activity blocks chondrogenisis PMID010681543 PMID014594450 PMID014597193 Phosphorylation of p38 is higher in human OA compared to normal tissue and p38inhibitor was investigated as potential OA treatment PMID019055838 PMID018698181 It may be involved in the control of the Sox9 function during chondrogensis via the BMP‐2/p38 pathway. PMID018506848 p38 has important ef
- Dlx5: symbol S_49; initial 0; levels 0-1. Dlx5 is expressed in (pre)hypertrophic chondrocyte and has a transcription activity promoting hypertrophy. Notably it would directly bind and activate Runx2 promotor. PMID018546336 PMID012895028 PMID019956613 homeobox transcription factor similar to Drosophila distal-less, important role in bone development and healing. NB: Homeobox proteins are transcription factors that direct proper development by regulating specific temporal and spatial patterns of gene expression. distal-less homeobox 5: MGI:101926, NCBI gene:13395
- SOCS: symbol S_50; initial 0; levels 0-1. Suppressors of cytokine signaling -1 (Socs1). MGI:1354910, NCBI Gene: 12703 SOCS are soluble inhibitors of pro-inflammatory cytokines receptors, they prevent the downstream phosphorylation cascades. PMID011553846 PMID031319599 They also negatively regulate the JAK/STAT pathway during osteoarthritis PMID028245561
- IGF-IR: symbol S_51; initial 0; levels 0-1. Insulin growth factor receptor (Igf1r): MGI:96433, NCBI gene:16001 Ligand binding leads to the IGF-I receptor phosphorylation, subsequently activating its tyrosine kinase activity. PMID019319849
- Wnt: symbol S_52; initial 0; levels 0-1. WNTs are growth factors that play a vital role in proliferation and hypertrophy of chondrocytes. There are essential for joint health. PMID020097766 PMID029021569 PMID015866164 PMID019557172 Wingless-type MMTV integration site family, several types exist; e.g. Wnt3a, MGI:98955, NCBI gene: 22416 Wnt pathway summary: The pathway is initiated bythe binding of WNT ligands to the WNT receptor (frizzled)/co-receptor (lipoprotein receptor-related protein-LRP-5/6) complex, triggering a conformational change in the downstream molecule complex that consist of Dishevelled, adenomatosis polyposis coli (AP
- Proteoglycans: symbol S_53; initial 0; levels 0-1. gene: Aggrecan Acan (or Agc1). MGI:99602, NCBI Gene: 11595 Proteoglycans are proteins that have been functionalized by some glycans. Aggrecans are the major type of proteoglycans in the articular cartilage PMID011942407 Proteoglycans are among the main constituents of the ECM, secreted by chondrocytes, they provide to cartilage its hydrogel property, which is essential for the load-bearing function of the knee joint. PMID016143826 PMID030813547 Loss of proteoglycans is one of the hallmark of osteoarthritis PMID030813547 They provide to cartilage its load bearing function and biomechanical prop
- Ihh: symbol S_54; initial 0; levels 0-1. Ihh is involved in a major feedback loop with PthrP to regulate chondrocyte differentiation in the growth plate. Ihh stimulates the production of PTHrP and thereby delays chondrocyte hypertrophy. Overall it is major regulator on chondrocyte phenotype PMID016187326 PMID011277077 PMID012748651 PMID08662546 MGI:96533, NCBI gene:16147 Hedgehog (Hh) signalling pathway has critical function in bone formation. In particular Indian Hedgehog (Ihh) has an essential function in endochondral ossification PMID026023726 IHH-PTHrP would also participate in the maintenance of articular cartilage. Dysregulatio
- Col-II: symbol S_55; initial 0; levels 0-1. Type II collagen (col2a1): MGI:88452, NCBI gene:12824 Type II collagen is one of the major component of extracellular matrix (ECM) surrounding proliferative or stable chondrocytes, it amount to 15–22% of the ECM by wet weight PMID029800616 Collagen is present in the shape of fibers in the pericellular and extracellular cartilage matrix. One of the hallmark of osteoarthritis is the replacement of type II collagen by other types, sucha as type X collagen secreted by hypertophic chondrocytes. The so called "Type II" collagen in cartilage is really a type II, IX and XI combo of fibers PMID01844270
- Hif-2a: symbol S_56; initial 0; levels 0-1. Hif-2alpha (hypoxic inducible factor alpha) coded by the gene Epas1, MGI:109169 , NCBI gene:13819 Hif-2alpha is induced in cartilage during hypoxia and HIF-2alpha enhanced promoter activities of COL10A1, MMP13 and VEGFA through specific binding to the respective hypoxia-responsive elements PMID020495570 Hif2-alpha was associated with knee osteoarthritis in genetic population study, alhtough this association was not supported by various ethnic population study as reported in (M.Nakajima et al.) PMID020592745 PMID020526316 PMID021217668 HIF2α is a catabolic transcription factor with a likely rol
- TGF-beta: symbol S_57; initial 0; levels 0-1. TGF-beta plays a key role in chondrocyte hypertophy and cartilage homeostasis. Modification of this pathway may lead to osteoarthritis and it is claimed to be a potential way of action for candidate drugs. Downstream effects depend on the receptors ALK1/ALK5 ratio, which changes with ageing and in OA PMID017391995 PMID024928920 PMID023685840 PMID021638205 PMID028148919 Transforming growth factor, beta (e.g. Tgfb1): MGI:98725, NCBI gene: 21803 By binding to different receptors of the activin-receptor like kinase (ALK) family, TGFβ induces intracellular carboxy-terminal (C-terminal) phosphorylat
- Akt: symbol S_58; initial 0; levels 0-1. Phosphoinositide‐dependent serine/threonine protein kinase Akt, also called protein kinase B (PKB) homozygous Akt1‐deficient (Akt1−/−) mice and Akt2−/− mice show similar phenotypes, including growth retardation PMID020187155 Akt1 MGI:87986 NCBI Gene: 11651. Akt1 is the dominant form (among Akt1, Akt2 and Akt3) in skeletal development & in chondrocyte PMID020187155 The Pi3K/Akt axis integrates signals from pro-catabolic and pro-anabolic stimuli and regulates seemingly opposite functions PMID025659655
- Col-X: symbol S_59; initial 0; levels 0-1. Type collagen is one of the main component of extracellular matrix typically secreted by hypertrophic chondrocytes, contributing to cartilage mineralization during osteoarthritis PMID015667640 PMID030853397 Type X collagen (col10a1): MGI:88445, NCBI gene: 12813
- PPR: symbol S_60; initial 0; levels 0-1. PTH/PTHrP receptor (PPR). Membranar receptor expressed by chondroctes and to which PThrP binds. Expression of this receptor will define if a cell is sensitive to PThrP signalling. PPR is expressed in pre-hypertrophic chondrocyte in the GP PMID012050144 PMID015771625 PPR or pth1r, parathyroid hormone 1 receptor. MGI:97801 , NCBI gene19228

Logical rules
- R_inflam: level 1 if not (S_29 = 1); otherwise 0
   inputs: FOXO (inhibits)
- IGFI: level 1 if S_7 = 1 or S_4 = 1; otherwise 0
   inputs: NFkB (activates), PKA (activates)
- Fgfr3: level 1 if S_30 = 1; otherwise 0
   inputs: ERK1/2 (activates), Sox9 (activates), Elk1 (inhibits)
- PI3K: level 1 if S_26 = 1; otherwise 0
   inputs: Runx2 (activates)
- Grem1: level 1 if S_30 = 1 and not (S_23 = 1); otherwise 0
   inputs: Sox9 (activates), B-catenin (inhibits)
- Alk5: level 1 if S_30 = 1 and not (S_7 = 1) or S_33 = 1; otherwise 0
   inputs: Sox9 (activates), Smad3 (activates), NFkB (inhibits)
- MMP13: level 1 if S_27 = 1 and (S_19 = 1 or S_32 = 1) or S_48 = 1 and (S_56 = 1 or S_26 = 1) or S_8 = 1 or S_32 = 1 or S_7 = 1 or S_56 = 1 or S_43 = 1 or S_26 = 1; otherwise 0
   inputs: Smad Complex (activates), p38 (activates), Hif-2a (activates), Gli2 (activates), Runx2 (activates), Smad3 (inhibits), ATF2 (activates), JNK (activates), FOXO (inhibits), NFkB (activates), Elk1 (activates)
   Various signaling pathways involving the receptor of inflammation/TAK1/Nfkb axis or the MAPK/p38, JNK and ERK1/2 axis; converge on the MMP13 gene transcription in chondrocyte PMID022859926 MMPs mRNA increases upon treatment with Il-1beta in articular chondrocytes PMID029444976
- Lef/tcf: level 1 if S_23 = 1 or S_26 = 1; otherwise 0
   inputs: B-catenin (activates), Runx2 (activates)
- R-Smad: level 1 if S_31 = 1 and not (S_10 = 1); otherwise 0
   inputs: ATF4 (inhibits), d-EF1 (activates)
   BMP binds to Type II receptors which activates type I receptors and subsequently activates R-smads by phosphorylation PMID017886256
- DKK1: level 1 if S_30 = 1 and not (S_23 = 1) or S_8 = 1 and not (S_23 = 1); otherwise 0
   inputs: Smad Complex (activates), Sox9 (activates), B-catenin (inhibits), ATF2 (inhibits), NFkB (inhibits)
- Alk1: level 1 if S_27 = 1 and S_19 = 1 and not (S_33 = 1) or S_26 = 1 and not (S_33 = 1) or S_15 = 1; otherwise 0
   inputs: Smad3 (inhibits), Runx2 (activates), Lef/tcf (activates), ATF2 (activates), JNK (activates)
- BMP: level 1 if S_43 = 1 or S_7 = 1; otherwise 0
   inputs: Gli2 (activates), NFkB (activates)
- Nkx3.2: level 1 if S_4 = 1 or S_30 = 1; otherwise 0
   inputs: Sox9 (activates), PKA (activates)
- ERK1/2: level 1 if S_38 = 1; otherwise 0
   inputs: Mef2C (activates)
- Runx2: level 1 if S_32 = 1 and not (S_24 = 1 and S_8 = 1 or S_41 = 1 or S_4 = 1) or S_38 = 1 or S_26 = 1 and not (S_24 = 1 and S_8 = 1 or S_41 = 1 or S_4 = 1) or S_49 = 1 or S_43 = 1 and not (S_24 = 1 and S_8 = 1 or S_41 = 1) or S_56 = 1 or S_15 = 1 and not (S_24 = 1 and S_8 = 1); otherwise 0
   inputs: Smad Complex (activates), Hif-2a (activates), Mef2C (activates), Gli2 (activates), Runx2 (activates), Lef/tcf (activates), Dlx5 (activates), Elk1 (activates), Nkx3.2 (inhibits), Msx2 (inhibits), PKA (inhibits)
   PTHrP inhibits Runx2 expression through PKA/CREB2 pathway. In the model, this is translated by direct inhibition of Runx2 at the gene expressio PMID015302580 HDAC4 represses Runx2 expression at the gene level. This occurs indirectly by acting as a corepressor of MEF2C transcription factor. This action is modeled by inhibtiion of MEF2C protein activity by HDAC4 at the PPI level PMID015537544 PMID017336904
- FOXO: level 1 if S_33 = 1; otherwise 0
   inputs: Smad3 (activates), ATF2 (activates), NFkB (inhibits), Elk1 (inhibits)
   MAPK pathways are involved in FOXOs downregulation in a JNK dependant way. No information was found about the downstream transcription factor involved in that regulation so the inhibitory effect was attributed to a joint effect (mutliplicative term) of the two effectors of JNK in the model: ELK1 and ATF2. PMID018698181 interleukin-1β or tumour necrosis factor also caused rapid downregulation of FoxO1 via c-Jun N-terminal kinase (JNK) of which Elk1 and ATF2 are downstream effectors in the model PMID018698181 PMID024812285 IL-1β and TNF-α supress FOXO1 expression in chondrocytes. This effect is
- Sox9: level 1 if S_48 = 1 or S_4 = 1 or S_30 = 1 or S_24 = 1; otherwise 0
   inputs: p38 (activates), Sox9 (activates), NFkB (inhibits), PKA (activates), Nkx3.2 (activates)
   Phosphorylation of SOX9 by cyclic AMP-dependent protein kinase A enhances SOX9 transcriptional activity PMID010805756
- d-EF1: level 1 if S_33 = 1 and not (S_8 = 1) or S_16 = 1 and not (S_8 = 1) or S_7 = 1 or S_32 = 1; otherwise 0
   inputs: Smad Complex (inhibits), Smad3 (activates), R-Smad (activates), NFkB (activates), Elk1 (activates)
- IkBa: level 1 if S_7 = 1; otherwise 0
   inputs: NFkB (activates)
   Nfkb and IkBa are invovled in a negative regulatory feedback loop since Nfkb is able to promote the expression of its own inhibitor. PMID020086235 PMID08096091
- Smad7: level 1 if S_8 = 1 or S_7 = 1 or S_18 = 1 or S_33 = 1; otherwise 0
   inputs: Smad Complex (activates), Stat1 (activates), Smad3 (activates), NFkB (activates)
- Mef2C: level 1 if S_26 = 1; otherwise 0
   inputs: Runx2 (activates)
   PTHrP induces dephosphorylation of histone deacetylase 4 (HDAC4), which promotes nuclear translocation of HDAC4 and repression of MEF2 transcriptional activity. PMID019704004 HDAC4 has a repressive effect on MEF2C-dependant expression of Runx2 PMID020951345 PMID015537544
- CCND1: level 1 if S_27 = 1 or S_4 = 1 or S_43 = 1 or S_29 = 1 and S_33 = 1; otherwise 0
   inputs: Gli2 (activates), Smad3 (activates), FOXO (activates), ATF2 (activates), PKA (activates)
- Fgfr1: level 1 if S_26 = 1; otherwise 0
   inputs: Smad Complex (inhibits), Runx2 (activates)
   up regulation of gene expression level
- Msx2: level 1 if S_33 = 1 or S_8 = 1 or S_41 = 1; otherwise 0
   inputs: Smad Complex (activates), Smad3 (activates), Dlx5 (inhibits), Msx2 (activates)
   Dlx5 stimulates Runx2 activity and negatively regulates Msx2 activity. Evidence suggests Dlx5 might achieve these effects through interfering with interactions between Msx2 and Runx2 (Dodig et al., 1999).
- FGF: level 1 if S_23 = 1 or S_26 = 1; otherwise 0
   inputs: B-catenin (activates), Runx2 (activates)
   Promoter activation by Runx2 and B-catenin leading to FGF ligands gene expression. Migh need further refinement to distinguish between the different types of FGF ligands (FGF2, FGF18, etc..)
- Gli2: level 1 if not (S_5 = 1); otherwise 0
   inputs: Fgfr3 (inhibits)
- FRZB: level 1 if S_30 = 1 and not (S_23 = 1) or S_8 = 1 and not (S_23 = 1); otherwise 0
   inputs: Smad Complex (activates), Sox9 (activates), B-catenin (inhibits), ATF2 (inhibits), NFkB (inhibits)
- PTHrP: level 1 if S_30 = 1 or S_33 = 1 or S_43 = 1 and S_30 = 1; otherwise 0
   inputs: Gli2 (activates), Sox9 (activates), Smad3 (activates)
- PP2A: level 1 if not (S_23 = 1); otherwise 0
   inputs: B-catenin (inhibits)
   the Wnt pathway control hypertophic differentiation by antagonizing PTHrP signaling via Beta-catenin. However, PTHrP is not upregulated by the Wnt pathway, Beta-catenin would rather block the PTHrP pathway activity by targetting downstream effectors.. An important downstream effector for that pathway in our model is the PP2A protein. Therefore we included an inhibitory transcriptional interaction between beta-catenin and PP2A PMID019557172 PP2A is the direct messenger of PKA since PKA activates it by phosphorylation. When activated, PP2A subesquently modulates other downtream molecules PMID025
- Infl. cytokines: level 1 if S_7 = 1 or S_27 = 1 and (S_19 = 1 or S_32 = 1); otherwise 0
   inputs: ATF2 (activates), JNK (activates), NFkB (activates), Elk1 (activates)
   Pro-inflammatory cytokines are involved in a positive feedback loop. These cytokines activate the IRAL/TAK1/ NF-kB axis. Nfkb upregulates the epression of numerous chemokines and pro-inflammatory cytokines. Moreover MAPK pathways, activated by pro-inflmmatory cytokines, promote production of MMP13 and regulate the expression of pro-inflammatory cytokines such as TNFα and IL-1 PMID017947700 PMID020199390 PMID018698181 MAPK pathways (Ras-ERK-Elk1/ JNK-ATF2) converge to upregulates expression of pro-inflammatory cytokines,such as TNFα and IL-1, during osteoarthritis PMID018698181
- p38: level 1 if not (S_31 = 1); otherwise 0
   inputs: d-EF1 (inhibits)
- Dlx5: level 1 if S_38 = 1 or S_8 = 1; otherwise 0
   inputs: Smad Complex (activates), Mef2C (activates), Smad3 (inhibits)
- SOCS: level 1 if S_51 = 1 or S_5 = 1; otherwise 0
   inputs: IGF-IR (activates), Fgfr3 (activates)
   Insulin-like growth factors related pathway may lead to the induction of SOCS, which inhibits the JAK/STAT axis in return; as a feedback inhibition. PMID019319849
- IGF-IR: level 1 if S_7 = 1 or S_18 = 1 or S_33 = 1; otherwise 0
   inputs: Stat1 (activates), Smad3 (activates), NFkB (activates)
- Wnt: level 1 if S_41 = 1 or S_43 = 1; otherwise 0
   inputs: Gli2 (activates), Msx2 (activates)
   DKK and FRZB are antognist of Wnt
- Proteoglycans: level 1 if S_29 = 1 and not (S_7 = 1) or S_30 = 1 and not (S_7 = 1); otherwise 0
   inputs: Sox9 (activates), FOXO (activates), NFkB (inhibits)
   Upon treatment with pro-inflammatory cytokines, in particular with IL-1B, proteoglycans and GAG are not only degraded but an overall decrease of the biosynthesis is also observed in cartilage. Nfkb being the main transcriptional effector of IL-1B in the model and the production rate of proteoglycan being dependant on the gene expression, we introduce this regulatory link between Nfkb and the node for proteoglycans in the GRN PMID024007885
- Ihh: level 1 if S_54 = 1 and not (S_31 = 1 or S_5 = 1) or S_8 = 1 or S_10 = 1 and not (S_31 = 1) or S_7 = 1 or S_26 = 1; otherwise 0
   inputs: Smad Complex (activates), Fgfr3 (inhibits), ATF4 (activates), d-EF1 (inhibits), Ihh (activates), Runx2 (activates), NFkB (activates)
- Col-II: level 1 if S_29 = 1 or S_30 = 1 or S_24 = 1; otherwise 0
   inputs: Sox9 (activates), B-catenin (inhibits), Lef/tcf (inhibits), FOXO (activates), Nkx3.2 (activates)
   Pro-inflammatory cytokines (e.g. IL-1β and TNF-α) activate signals that lead to the inhibition of Col2a1 expression PMID030853397 PMID03264290
- Hif-2a: level 1 if S_7 = 1; otherwise 0
   inputs: NFkB (activates)
   Induction of HIF2α by Nfkb induces the activation of the Ihh and Runx2.axis followed by various pro-catabolic responses. PMID021351054 PMID020495570 PMID020199390
- TGF-beta: level 1 if S_33 = 1 and not (S_32 = 1) or S_43 = 1; otherwise 0
   inputs: Gli2 (activates), Smad3 (activates), Elk1 (inhibits)
- Akt: level 1 if S_26 = 1; otherwise 0
   inputs: Runx2 (activates)
   Inhibition of Akt is caused by an increase in protein phosphatase 2A (PP2A)-mediated dephosphorylation (reference not chondrocyte specific) PMID015367694 PMID020182580 PMID010995457 Pi3K activates Akt by phosphorylation in chondrocytes. This constitute the analbolic PI3K/Akt pathway PMID025659655
- Col-X: level 1 if S_26 = 1 or S_56 = 1 or S_23 = 1 and not (S_4 = 1) or S_16 = 1 or S_38 = 1; otherwise 0
   inputs: Hif-2a (activates), Mef2C (activates), B-catenin (activates), Runx2 (activates), R-Smad (activates), PKA (inhibits)
- PPR: level 1 if S_8 = 1 or S_30 = 1 or S_43 = 1; otherwise 0
   inputs: Smad Complex (activates), Stat1 (inhibits), Gli2 (activates), Sox9 (activates)
   PThrP signall through binding to its transmembranar receptor PPR. In the protein signalling model PTHrP activates PPR. PMID025715393